MNXR194916: phosphoenolpyruvate--glycerone phosphotransferase

Reaction: DhaK (MNXM1137279) + methylglyoxal (MNXM310) + dihydroxyacetone (MNXM460) = Enzyme-ligand complex (MNXM162296)
Not balanced or not checked.
EC numbers: 2.7.1.121 (phosphoenolpyruvate--glycerone phosphotransferase)

The same reaction in each source database:
- SABIO-RK 15477: Dihydroxyacetone + Methylglyoxal + DhaK = Enzyme-ligand complex
